Category: semaphorin
Organism: Homo sapiens
Source: Matrisome, functional category of intercellular communication
Parent category: ligand

Members (15):
, SEMA3A, SEMA3B, SEMA3C, SEMA3D, SEMA3E, SEMA3F, SEMA3G, SEMA4B, SEMA5A, SEMA5B, SEMA6B, SEMA6C, SEMA6D, SEMA7A